a carboxylate + ATP + H(+) = an acyl-AMP + diphosphate
Rhea reaction RHEA:56896

Left side:
- a carboxylate [carboxylic acid anion]: CHEBI:29067; formula CO2R, charge -1; SMILES [1*]C(=O)[O-]
- ATP [ATP(4−)]: CHEBI:30616; formula C10H12N5O13P3, charge -4; SMILES Nc1ncnc2c1ncn2[C@@H]1O[C@H](COP(=O)([O-])OP(=O)([O-])OP(=O)([O-])[O-])[C@@H](O)[C@H]1O
- H(+) [hydron]: CHEBI:15378; formula H, charge 1; SMILES [H+]
Right side:
- an acyl-AMP [acyl-AMP(1−)]: CHEBI:141131; formula C11H12N5O8PR, charge -1; SMILES *C(=O)OP(=O)([O-])OC[C@H]1O[C@@H](n2cnc3c(N)ncnc32)[C@H](O)[C@@H]1O
- diphosphate [diphosphate(3−)]: CHEBI:33019; formula HO7P2, charge -3; SMILES O=P([O-])([O-])OP(=O)([O-])O
Reaction SMILES (left to right): [1*]C(=O)[O-].NC1=NC=NC2=C1N=CN2[C@@H]1O[C@H](COP(=O)([O-])OP(=O)([O-])OP(=O)([O-])[O-])[C@@H](O)[C@H]1O.[H+]>>*C(=O)OP(=O)([O-])OC[C@H]1O[C@@H](N2C=NC3=C2N=CN=C3N)[C@H](O)[C@@H]1O.O=P([O-])([O-])OP(=O)([O-])O
Status: approved, chemically balanced.
Comment: RHEA:56896 part of RHEA:24336
General form of 17 reaction(s):
- (R)-lipoate + ATP + H(+) = (R)-lipoyl-5'-AMP + diphosphate (RHEA:12913)
- a fatty acid + ATP + H(+) = a fatty acyl-AMP + diphosphate (RHEA:44600)
- salicylate + ATP + H(+) = 2-hydroxybenzoyl-5'-AMP + diphosphate (RHEA:46704)
- IC-asc-C9 + ATP + H(+) = IC-asc-C9-AMP + diphosphate (RHEA:66244)
- IC-asc-C7 + ATP + H(+) = IC-asc-C7-AMP + diphosphate (RHEA:66256)
- (indol-3-yl)acetate + ATP + H(+) = (indol-3-yl)acetyl-AMP + diphosphate (RHEA:69719)
- 2-phenylacetate + ATP + H(+) = phenylacetyl-AMP + diphosphate (RHEA:69727)
- benzoate + ATP + H(+) = benzoyl-AMP + diphosphate (RHEA:69803)
- anthranilate + ATP + H(+) = 2-aminobenzoyl-AMP + diphosphate (RHEA:70007)
- (E)-4-coumarate + ATP + H(+) = (E)-4-coumaroyl-AMP + diphosphate (RHEA:72419)
- (E)-caffeate + ATP + H(+) = (E)-caffeoyl-AMP + diphosphate (RHEA:72431)
- (E)-ferulate + ATP + H(+) = (E)-feruloyl-AMP + diphosphate (RHEA:72439)
- (E)-sinapate + ATP + H(+) = (E)-sinapoyl-AMP + diphosphate (RHEA:72603)
- (R)-dihydrolipoate + ATP + H(+) = N(6)-[(R)-dihydrolipoyl]-5'-AMP + diphosphate (RHEA:72715)
- (E,E)-piperate + ATP + H(+) = (E,E)-piperoyl-AMP + diphosphate (RHEA:73575)
- a (2E)-enoyl fatty acid + ATP + H(+) = a (2E)-2-fatty-enoyl-AMP + diphosphate (RHEA:74915)
- a (3R)-3-isocyanyl-fatty acid + ATP + H(+) = a (3R)-3-isocyanyl-fatty acyl-AMP + diphosphate (RHEA:74967)

Literature: PMID:19836944, PMID:29867143
